Curated lipid reactions of one Homo sapiens enzyme (SwissLipids):

1. 9-cis-retinol + NAD+ => H+ + NADH + 9-cis-retinal (RHEA:42053)
2. 11-cis-retinol + NAD+ => NADH + H+ + 11-cis-retinal (RHEA:42061)
3. 13-cis-retinol + NAD+ => 13-cis-retinal + NADH + H+ (RHEA:42057)
4. 9-cis-retinal + NADH + H(+) => 9-cis-retinol + NAD(+) (RHEA:42054)
5. 13-cis-retinal + NADH + H(+) => 13-cis-retinol + NAD(+) (RHEA:42058)
6. 11-cis-retinal + NADH + H(+) => 11-cis-retinol + NAD(+) (RHEA:42062)
7. androsterone + NAD+ => NADH + 5alpha-androstane-3,17-dione + H+ (RHEA:20382)
8. NAD+ + 5alpha-androstane-3alpha,17beta-diol => 17beta-hydroxy-5alpha-androstan-3-one + H+ + NADH (RHEA:42005)

The entry described above is RDH5 (Retinol dehydrogenase 5, Q92781), Homo sapiens.